Role of ap3b2 in Xenopus neurolobiology
GO-CAM causal activity model. Organism: Xenopus laevis.
Gene products: ap3b2.S

Activities:
1. activity of ap3b2.S [mutant phenotype: PMID 41948612]
   part of: maintenance of blood-brain barrier [PMID 41948612]
2. activity of ap3b2.S [mutant phenotype: PMID 41948612]
   part of: regulation of calcium-mediated signaling [PMID 41948612]
3. activity of ap3b2.S [mutant phenotype: PMID 41948612]
   part of: swimming behavior [PMID 41948612]